Candidate Homo sapiens genes, from OCR of the figure and alias matching: SIRT1, CLOCK, MTOR, SOD2
Candidate Mus musculus genes, from OCR of the figure and alias matching: Sirt1, Clock, Mtor, Sod2

Caption: Relationships between longevity genes affected by the diabetic milieu. Blue: positive effectors for longevity. Red: negative effectors for longevity. Black: key regulators. Green arrow: positive effect. Red arrow: negative effect. Purple: changed in diabetes. Physiological stresses (exercise and starvation) under normal circadian rhythm activate adenosine monophosphate‐activated protein kinase (AMPK), sirtuin 1 (SIRT1), CLOCK, and forkhead box O3 (FOXO3) to increase catalase and superoxide dismutase 2, mitochondrial (SOD2) as an adaptive response. SIRT1 also maintains healthy mitochondria function and mass by increasing auto(mito)phagy through suppression of mechanistic target of rapamycin and controlling oxidant production through suppression of p66Shc. AMPK and SIRT1 suppress pro‐inflammatory signaling through nuclear factor (NF)‐κB by reducing transcriptional activation and de‐acetylation of RelA. Physiologically, SIRT1 de‐acetylates substrate proteins by consuming nicotinamide adenine dinucleotide (NAD+) to produce nicotinamide (NAM). This can be regulated by NAD+synthesis by CLOCK and energy‐sensing AMPK activity. NAD+ is also consumed by the deoxyribonucleic acid (DNA) repair enzyme poly ADP ribose polymerase (PARP) that produces NAM, a physiological inhibitor of SIRT1. SIRT1 positively regulates AMPK through liver kinase B1 (LKB1) and CLOCK activity. The diabetic milieu increases the production of cytosolic nicotinamide adenine dinucleotide (NADH), diacylglycerol (DAG) and ceramide. These molecules suppress AMPK and possibly SIRT1. High nutritional conditions along with physical inactivity and problems in circadian rhythm induce a cascade of events that is observed in diabetes. First, suppression of FOXO3 activity leads to a failure to induce anti‐oxidant enzymes. This, in addition to activation of p66Shc by protein kinase C (PKC)‐β, leads to oxidative stress. DNA damage caused by oxidative stress activates PARP, and increases NAD+ catabolism and production of NAM that further decreases SIRT1 and AMPK activity. Decline of the activities of AMPK and SIRT1 decreases NAD+synthesis. Oxidative stress and reduced activities of SIRT1 and AMPK favor NF‐κB activation. Reduction of autophagy or mitophagy induces endoplasmic reticulum stress and mitochondrial dysfunction. Mitochondrial biogenesis is inhibited by reduction of AMPK activity. When mitochondrial damage is strong enough, cells cannot maintain adenosine triphosphate (ATP) levels for synthesis of NAD+ from a substrate derived from the pentose phosphate pathway (PPP), further decreasing SIRT1 activity. ROS, reactive oxygen species.
Paper: Diabetic complications within the context of aging: Nicotinamide adenine dinucleotide redox, insulin C‐peptide, sirtuin 1–liver kinase B1–adenosine monophosphate‐activated protein kinase positive feedback and forkhead box O3. Yasuo Ido. J Diabetes Investig. 2016 Jul;7(4):448-458. PMC4931191, F2
Pathway figure: Relationships between longevity genes affected by the diabetic milieu
